GET4 (SGD:S000005690)
Organism: Saccharomyces cerevisiae S288C
Type: Gene Ontology causal activity model

Annotated activities:
- GET4 acts in post-translational protein targeting to endoplasmic reticulum membrane [direct assay: PMID 20850366]
- GET4 acts in protein insertion into ER membrane [high throughput genetic interaction phenotypic: PMID 19325107]
- GET4 has protein carrier activity [direct assay: PMID 39976550]
Other statements:
- GET4 (located in cytoplasm) [high throughput direct assay: PMID 14562095]
- GET4 (part of TRC complex) [direct assay: PMID 20850366]